MNXR199748: reaction in the MetaNetX namespace

Reaction: 2 2-oxoglutarate (MNXM1368744) + 2 H(+) (MNXM1) + O-(S-hexanoylpantetheine-4'-phosphoryl)-L-serine residue (MNXM728620) + 2 O2 (MNXM735438) + 2 chloride (MNXM735978) = 2 CO2 (MNXM13) + a 5,5-dichlorohexanoyl-[acp] (MNXM1562647) + 2 succinate (MNXM25) + 2 H2O (WATER)
Mass and charge balanced.
Compounds:
- 2-oxoglutarate (MNXM1368744; chebi:16810), C5H4O5, charge -2, SMILES O=C([O-])CCC(=O)C(=O)[O-]
- H(+) (MNXM1; mnx:PROTON), H, charge 1, SMILES [H+]
- O-(S-hexanoylpantetheine-4'-phosphoryl)-L-serine residue (MNXM728620; chebi:78459), C20H35N3O9PS*2, charge -1, SMILES [*]N[C@@H](COP(=O)([O-])OCC(C)(C)[C@@H](O)C(=O)NCCC(=O)NCCSC(=O)CCCCC)C([*])=O
- O2 (MNXM735438; chebi:15379), O2, charge 0, SMILES O=O
- chloride (MNXM735978; chebi:17996), Cl, charge -1, SMILES [Cl-]
- CO2 (MNXM13; chebi:16526), CO2, charge 0, SMILES O=C=O
- a 5,5-dichlorohexanoyl-[acp] (MNXM1562647; metacycM:5-5-Dichloro-Hexanoyl-ACPs), C20H33Cl2N3O9PS*2, charge -1, SMILES [*]N[C@@H](COP(=O)([O-])OCC(C)(C)[C@@H](O)C(=O)NCCC(=O)NCCSC(=O)CCCC(C)(Cl)Cl)C([*])=O
- succinate (MNXM25; chebi:30031), C4H4O4, charge -2, SMILES O=C([O-])CCC(=O)[O-]
- H2O (WATER; mnx:WATER), H2O, charge 0, SMILES [H]O[H]
EC numbers: 1.14.11

The same reaction in each source database:
- MetaCyc RXN-23056: a hexanoyl-[acp] + 2 dioxygen + 2 chloride + 2 2-oxoglutarate + 2 H+ => a 5,5-dichlorohexanoyl-[acp] + 2 H2O + 2 succinate + 2 CO2
